EC 1.14.14.113: alpha-humulene 10-hydroxylase

Reaction catalysed:
- alpha-humulene + reduced [NADPH--hemoprotein reductase] + O2 = 10-hydroxy-alpha-humulene + oxidized [NADPH--hemoprotein reductase] + H2O + H(+)
Other names: CYP71BA1
Comments:
- A cytochrome P450 (heme-thiolate) protein.
- The recommended numbering of humulene gives 10-hydroxy-alpha-humulene as the product rather than 8-hydroxy-alpha-humulene as used by the literature.
- Formerly EC 1.14.13.150.
Class: Oxidoreductases (EC 1.-.-.-) > Acting on paired donors, with incorporation or reduction of molecular oxygen. The oxygen incorporated need not be derived from O2 (EC 1.14.-.-) > With reduced flavin or flavoprotein as one donor, and incorporation of one atom of oxygen (EC 1.14.14.-)
Rhea reactions: alpha-humulene + reduced [NADPH--hemoprotein reductase] + O2 = 10-hydroxy-alpha-humulene + oxidized [NADPH--hemoprotein reductase] + H2O + H(+) (RHEA:32491)
Cofactors recorded on its proteins: heme (1)

Swiss-Prot proteins (1 in 1 organisms):
- Zingiber zerumbet (Shampoo ginger) (Amomum zerumbet): CYP71BA1 (E3W9C4)
